MNXR205292: reaction in the MetaNetX namespace

Reaction: 20-hydroperoxy-H4-neuroprostane + 16-peroxy-docosahexaenoate = 2 (4Z,7Z,10Z,13Z,16Z,19Z)-docosahexaenoate + 3 O2
Mass and charge balanced.
Compounds:
- 20-hydroperoxy-H4-neuroprostane (MNXM1560451; vmhM:CE6451), C22H31O6, charge -1, SMILES CCC(/C=C\[C@H]1C2CC(OO2)[C@H]1C/C=C\C/C=C/C/C=C/CCC(=O)[O-])OO
- 16-peroxy-docosahexaenoate (MNXM164063; biggM:CE6438), C22H31O4, charge -1, SMILES CC/C=C/C=C/C(C/C=C/C/C=C/C/C=C/C/C=C/CCC(=O)[O-])OO
- (4Z,7Z,10Z,13Z,16Z,19Z)-docosahexaenoate (MNXM7161; chebi:77016), C22H31O2, charge -1, SMILES CC/C=C\C/C=C\C/C=C\C/C=C\C/C=C\C/C=C\CCC(=O)[O-]
- O2 (MNXM735438; chebi:15379), O2, charge 0, SMILES O=O

The same reaction in each source database:
- VMH HMR_1417: 3 O2 + 2 cervonic acid, C22:6 n-3 => h + 16-peroxy-docosahexaenoate + 20-hydroperoxy-H4-neuroprostane
